Target: Fc gamma receptor IIb
Class: protein
Family: Immunoglobulin like domain containing proteins
Genes: human FCGR2B; mouse Fcgr2b; rat Fcgr2b

Ligands:
obexelimab (antibody, binding; pKd 8.4; human; PMID 18691763)